Ligand: Dkk4
Organism: Mus musculus
Protein name: Dickkopf-related protein 4

Receptors in cell-cell communication lists:
Kremen1 (Kremen protein 1): listed by CellTalkDB, ConnectomeDB2025, LIANA mouse consensus; inferred from the human pair; PMID 29925589
Lrp6 (Low-density lipoprotein receptor-related protein 6): listed by CellTalkDB, ConnectomeDB2025, LIANA mouse consensus; inferred from the human pair; PMID 27864382, 29925589
Kremen2 (Kremen protein 2): listed by ConnectomeDB2025, LIANA mouse consensus; inferred from the human pair; PMID 12527209
Lrp5 (Low-density lipoprotein receptor-related protein 5): listed by LIANA mouse consensus
Q8BQD1: listed by OmniPath ligrecextra; inhibition
Wnt1 (Proto-oncogene Wnt-1): listed by OmniPath ligrecextra; inhibition
Wnt10a (Protein Wnt-10a): listed by OmniPath ligrecextra; inhibition
Wnt10b (Protein Wnt-10b): listed by OmniPath ligrecextra; inhibition
Wnt16 (Protein Wnt-16): listed by OmniPath ligrecextra; inhibition
Wnt2 (Protein Wnt-2): listed by OmniPath ligrecextra; inhibition
Wnt2b (Protein Wnt-2b): listed by OmniPath ligrecextra; inhibition
Wnt3 (Proto-oncogene Wnt-3): listed by OmniPath ligrecextra; inhibition
Wnt3a (Protein Wnt-3a): listed by OmniPath ligrecextra; inhibition
Wnt4 (Protein Wnt-4): listed by OmniPath ligrecextra; inhibition
Wnt6 (Protein Wnt-6): listed by OmniPath ligrecextra; inhibition
Wnt7a (Protein Wnt-7a): listed by OmniPath ligrecextra; inhibition
Wnt7b (Protein Wnt-7b): listed by OmniPath ligrecextra; inhibition
Wnt8a (Protein Wnt-8a): listed by OmniPath ligrecextra; inhibition
Wnt9a (Protein Wnt-9a): listed by OmniPath ligrecextra; inhibition
Wnt9b (Protein Wnt-9b): listed by OmniPath ligrecextra; inhibition